Candidate Homo sapiens genes, from OCR of the figure and alias matching: EGFR, EGF, GRB2, PIK3CA, JAK3, HRAS, PRKCB, PRKCA, STAT3, MAK, MAP2K4, RASAL1, RASAL2, RASAL3, MAPK8

Caption: EGFR pathway (Biocarta) shown as an interacting network for samples with maximal (top) or minimal (bottom) PAL in colorectal cancer (left) vs normal colon (right). Green/red arrows indicate activation/inhibition interactions, respectively. The color depth of transcript nodes reflects the extent of node activation (logarithms of the expression fold change for each node, the reference is the geometric average between expression levels in all samples in the respective groups). Visualized using Oncobox software.
Paper: Human blood serum can donor-specifically antagonize effects of EGFR-targeted drugs on squamous carcinoma cell growth. Dmitry Kamashev, et al. Heliyon. 2021 Mar;7(3):e06394. PMC7966997, SF4
Pathway figure: EGFR pathway (Biocarta) shown as an interacting network for samples with maximal (top) or minimal (bottom) PAL in colorectal cancer (left) vs normal colon (right)
